Reaction catalysed:
- phorbol 12,13-dibutanoate + H2O = phorbol 13-butanoate + butanoate + H(+)
Rhea reactions: phorbol 12,13-dibutanoate + H2O = phorbol 13-butanoate + butanoate + H(+) (RHEA:21316)

This is EC 3.1.1.51, phorbol-diester hydrolase.
Other names: diacylphorbate 12-hydrolase
Class: Hydrolases (EC 3.-.-.-) > Acting on ester bonds (EC 3.1.-.-) > Carboxylic ester hydrolases (EC 3.1.1.-)
Comments:
- Hydrolyzes the 12-ester bond in a variety of 12,13-diacylphorbols (phorbol is a diterpenoid).
- This reaction inactivates tumor promoter 12-O-tetradecanoylphorbol-13-acetate from croton oil.
